# Fc fragment of IgG receptor and transporter
Class: protein
Family: Immunoglobulin C1-set domain-containing proteins
Genes: human FCGRT; mouse Fcgrt; rat Fcgrt

Ligands:
- Approved drug: efgartigimod alfa (antibody, binding, selective; human)
- Approved drug: nipocalimab (antibody, binding, selective; pKd 10.5; human; PMID 30402880)
- Approved drug: nipocalimab (antibody, binding, selective; pKd 10.4; human; PMID 30402880)
- Approved drug: nipocalimab (antibody, inhibition; pIC50 8.5; human; PMID 30402880)
- Approved drug: rozanolixizumab (antibody, binding, selective; pKd 8.2-8.7; human)
- DX-2507 (antibody, binding, selective; pKd 8.7; human; PMID 25954273)
- batoclimab (antibody, binding, selective; human)
- ziltivekimab (antibody, binding; pKd 6.4; monkey; PMID 21723291)
- ziltivekimab (antibody, binding; pKd 6.7; human; PMID 21723291)